Pathway figure: Rho GTPase family signaling
Paper: ACE-inhibition induces a cardioprotective transcriptional response in the metabolic syndrome heart. Aziza Yakubova, et al. Sci Rep. 2018;8:16169. PMC6212468, F3
Possible Homo sapiens genes, matched automatically to the figure's text: RHO, WAS, PHEX, MOK, UNK, CA1

Caption: Rho GTPase family signaling. (A) Differential gene expression in DKO mice versus WT mice. (B) Differential gene expression in DKO mice after ACE-I. GTPases regulate a wide range of biological processes. The mammalian GTPase family currently consists of three subfamilies: Rho, Rac and Cdc42 and each affect numerous downstream molecules that mediate effects on the cytoskeleton and gene expression. The small GTPases act as molecular switches, cycling between an active GTP-bound state and an inactive GDP-bound state. A number of proteins have been identified as targets of Rho with ROCK being a prominent target. ROCK phosphorylates MLC, which plays an important role in actomyosin contractility. ROCK also activates LIMK, which results in Cofilin inactivation and leads to actin polymerization. Rac and Cdc42 also bind to PI3K, thus activating the PI3K/AKT signaling pathway. Red = upregulated, green = downregulated. A = activation, C = causes, E = Expression, EC = Enzyme Catalysis, I = inhibition, P = (de−)Phosphorylation, PP = Protein-Protein binding, RE = Reaction.
